MNXR193168: reaction in the MetaNetX namespace

Reaction: 1,17-dioxo-2,3-seco-androstan-3-oyl-CoA + Acceptor = 1,17-dioxo-2,3-seco-androsta-4-en-3-oyl-CoA + a reduced two electron carrier
Not balanced or not checked.
Compounds:
- 1,17-dioxo-2,3-seco-androstan-3-oyl-CoA (MNXM1132342; metacycM:CPD-23365), C40H58N7O19P3S, charge -4, SMILES CC(=O)[C@@]1(C)[C@H](CC(=O)SCCNC(=O)CCNC(=O)[C@H](O)C(C)(C)COP(=O)([O-])OP(=O)([O-])OC[C@H]2O[C@@H](N3C=NC4=C3N=CN=C4N)[C@H](O)[C@@H]2OP(=O)([O-])[O-])CC[C@@H]2[C@@H]1CC[C@]1(C)C(=O)CC[C@@H]21
- Acceptor (MNXM8975; keggC:C00028)
- 1,17-dioxo-2,3-seco-androsta-4-en-3-oyl-CoA (MNXM1132345; metacycM:CPD-23377), C40H56N7O19P3S, charge -4, SMILES CC(=O)[C@@]1(C)/C(=C/C(=O)SCCNC(=O)CCNC(=O)[C@H](O)C(C)(C)COP(=O)([O-])OP(=O)([O-])OC[C@H]2O[C@@H](N3C=NC4=C3N=CN=C4N)[C@H](O)[C@@H]2OP(=O)([O-])[O-])CC[C@@H]2[C@@H]1CC[C@]1(C)C(=O)CC[C@@H]21
- a reduced two electron carrier (MNXM36; metacycM:Donor-H2), H4*, charge 0, SMILES [H][*]([H])([H])[H]
EC numbers: 1.3.99

The same reaction in each source database:
- MetaCyc RXN-21490: 1,17-dioxo-2,3-seco-androstan-3-oyl-CoA + an oxidized electron carrier => 1,17-dioxo-2,3-seco-androsta-4-en-3-oyl-CoA + a reduced two electron carrier
